MNXR180887: alpha-1,2-glucosyltransferase (doldpglcnacglcnacman(man(manman)manman)manmanmanglcglcglc)

Reaction: Dolichyl beta-D-glucosyl phosphate (MNXM1103974) + PP-Dol(-a1)GlcNAc(4-b1)GlcNAc(4-b1)Man[(6-a1)Man[(6-a1)Man(2-a1)Man](3-a1)Man(2-a1)Man](3-a1)Man(2-a1)Man(2-a1)Man(3-a1)Glc(3-a1)Glc (MNXM148451) = dolichyl phosphate (MNXM1107957) + PP-Dol(-a1)GlcNAc(4-b1)GlcNAc(4-b1)Man[(6-a1)Man[(6-a1)Man(2-a1)Man](3-a1)Man(2-a1)Man](3-a1)Man(2-a1)Man(2-a1)Man(3-a1)Glc(3-a1)Glc(2-a1)Glc (MNXM148452)
Not balanced or not checked.

The same reaction in each source database:
- ModelSEED rxn35290 (alpha-1,2-glucosyltransferase (doldpglcnacglcnacman(man(manman)manman)manmanmanglcglcglc); R_DOLPGT3): Dolichyl beta-D-glucosyl phosphate + PP-Dol(-a1)GlcNAc(4-b1)GlcNAc(4-b1)Man[(6-a1)Man[(6-a1)Man(2-a1)Man](3-a1)Man(2-a1)Man](3-a1)Man(2-a1)Man(2-a1)Man(3-a1)Glc(3-a1)Glc = H+ + Dolichyl phosphate + PP-Dol(-a1)GlcNAc(4-b1)GlcNAc(4-b1)Man[(6-a1)Man[(6-a1)Man(2-a1)Man](3-a1)Man(2-a1)Man](3-a1)Man(2-a1)Man(2-a1)Man(3-a1)Glc(3-a1)Glc(2-a1)Glc
